5-Dehydroepisterol (cpd14516) in ModelSEED biochemistry

formula C28H44O, charge 0, mass 396.0; SMILES C=C(CC[C@@H](C)[C@H]1CC[C@H]2C3=CC=C4C[C@@H](O)CC[C@]4(C)[C@H]3CC[C@]12C)C(C)C; InChIKey ZEPNVCGPJXYABB-LOIOQLKMSA-N

Synonyms: 5-dehydro episterol; ergosta-5,7,24(28)-trien-3beta-ol

KEGG C15780; MetaCyc CPD-700; ChEBI 52972; BiGG ergtrol

Formed in:
- Episterol => 2 H+ + 5-Dehydroepisterol (rxn07322, EC 1.14.21.6, 1.3.3.-)
- 24-Methylenecholesterol => 2 H+ + 5-Dehydroepisterol (rxn07323, EC 1.3.1.21)
- NADP + Episterol <=> NADPH + H+ + 5-Dehydroepisterol (rxn15679, EC 1.14.21.6)
- NADPH + H+ + 5,7,22,24(28)-Ergostatetraenol => NADP + 5-Dehydroepisterol (rxn15680)
- O2 + 2 H+ + Episterol + 2 FERROCYTOCHROME-B5 <=> 2 H2O + 5-Dehydroepisterol + 2 FERRICYTOCHROME-B5 (rxn44536)
- NADP + 24-Methylenecholesterol <=> NADPH + H+ + 5-Dehydroepisterol (rxn48122)
- NADPH + O2 + H+ + Episterol => 2 H2O + NADP + 5-Dehydroepisterol (rxn50190)
- NADPH + O2 + H+ + ergosta-5,7-dienol => 2 H2O + NADP + 5-Dehydroepisterol (rxn50259)
- O2 + 2 H+ + Episterol + 2 Fe(II)-[cytochrome b5] <=> 2 H2O + 5-Dehydroepisterol + 2 Fe(III)-[cytochrome b5] (rxn52309)
Consumed in:
- 2 NADPH + 5-Dehydroepisterol => 2 NADP + 24-Methylenecholesterol (rxn24240, EC 1.3.1.21)
- O2 + 5-Dehydroepisterol + Reduced flavin <=> 2 H2O + H+ + 5,7,22,24(28)-Ergostatetraenol + Flavin (rxn43828)
- NADPH + O2 + H+ + 5-Dehydroepisterol => 2 H2O + NADP + 5,7,22,24(28)-Ergostatetraenol (rxn50191)
- S-Adenosyl-homocysteine + H+ + 5-Dehydroepisterol => S-Adenosyl-L-methionine + 7-Dehydrodesmosterol (rxn50258)